Regulon: DVU0030 regulon
Species: Desulfovibrio desulfuricans G20
Database: RegPrecise 3
Biological process: Amino acid transport
Regulator family: GntR/MocR
Regulator locus tag: Dde_0157
Regulog: DVU0030 - Desulfovibrionales
Regulator type: Transcription factor
Size: 3 genes in 2 operons
Method: comparative genomics reconstruction; positions are relative to the first gene's start codon

Regulated operons:
- Dde_0158-Dde_0159. Sites: TAAAAACTGTATCTGTTCTGA at -127 (score 5.6); TGAAAATTGTATCTGTGTTTG at -109 (score 4.6). Genes: Dde_0158: Branched-chain amino acid transport protein azlC; Dde_0159: Branched-chain amino acid transport protein azlD.
- Dde_0157. Sites: CAAACACAGATACAATTTTCA at -62 (score 4.6); TCAGAACAGATACAGTTTTTA at -44 (score 5.6). Genes: Dde_0157: transcriptional regulator, GntR family.
